mir430c-10 (ZFIN:ZDB-MIRNAG-090929-222)
Organism: Danio rerio
Type: Gene Ontology causal activity model

Annotated activities:
- dre-mir-430c-10 acts causally upstream of or within ventricular system development [genetic interaction: PMID 20448148]